Butanoyl-CoA + 7 Malonyl-CoA + Acyl-carrier protein <=> 3,5,7,9,11,13,15-Heptaoxo-octadecanoyl-[acp] + 7 CO2 + 7 CoA
KEGG reaction R06637

Equation
Butanoyl-CoA + 7 Malonyl-CoA + Acyl-carrier protein <=> 3,5,7,9,11,13,15-Heptaoxo-octadecanoyl-[acp] + 7 CO2 + 7 CoA

Compounds
  CoA (C00010, C21H36N7O16P3S)
  CO2 (C00011, CO2)
  Malonyl-CoA (C00083, C24H38N7O19P3S)
  Butanoyl-CoA (C00136, C25H42N7O17P3S)
  Acyl-carrier protein (C00229, HSR)
  3,5,7,9,11,13,15-Heptaoxo-octadecanoyl-[acp] (C12350, C18H21O8SR)

Substrate-product pairs
  CoA / Malonyl-CoA (RC00004)
  CoA / Butanoyl-CoA (RC00004)
  Acyl-carrier protein / 3,5,7,9,11,13,15-Heptaoxo-octadecanoyl-[acp] (RC00039)
  Butanoyl-CoA / 3,5,7,9,11,13,15-Heptaoxo-octadecanoyl-[acp] (RC02728)
  Malonyl-CoA / 3,5,7,9,11,13,15-Heptaoxo-octadecanoyl-[acp] (RC02931)
  Malonyl-CoA / 3,5,7,9,11,13,15-Heptaoxo-octadecanoyl-[acp] (RC02932)

Pathways
  Biosynthesis of type II polyketide backbone (map01056)

Enzymes
  (EC 2.3.1.-)

Orthologs
  minimal PKS ketosynthase (KS/KS alpha) (actI1, oxyA, K05551)
  minimal PKS chain-length factor (CLF/KS beta) (actI2, oxyB, K05552)
  minimal PKS acyl carrier protein (actI3, oxyC, K05553)

Comment
  minimal PKS
